A mathematical model
Converted automatically from a diagram. The converter did not recognize some arrows, so a reaction below may stand for an inhibition or another kind of link.

Compartments: comp_0 (size 1); Nucleus (size 1); Respiratory epithelial cell (size 1); default (size 1)

Species
- IKBKE [default]: symbol species_0; initial 0; Ensembl ENSG00000263528
- IRF3 [Nucleus]: symbol species_1; initial 0; Ensembl ENSG00000126456
- MAVS [default]: symbol species_2; initial 0; Ensembl ENSG00000088888
- Orf9b [Respiratory epithelial cell]: symbol species_3; initial 0; UniProt P0DTD2. promotes mitochondrial fusion
- TBK1 [default]: symbol species_4; initial 0; Ensembl ENSG00000183735
- b1bba [Respiratory epithelial cell]: symbol species_5; initial 0
- TRAF6 [default]: symbol species_6; initial 0; Ensembl ENSG00000175104
- IRF3 [Respiratory epithelial cell]: symbol species_7; initial 0; Ensembl ENSG00000126456
- Orf9b [Respiratory epithelial cell]: symbol species_8; initial 0; UniProt P0DTD2. promotes mitochondrial fusion
- b8d63 [Respiratory epithelial cell]: symbol species_9; initial 0
- N [Respiratory epithelial cell]: symbol species_10; initial 0. PDB structure for SARS-CoV strain: 6JYT
- SARS-CoV-2 [comp_0]: symbol species_11; initial 0
- e24ca [Respiratory epithelial cell]: symbol species_12; initial 0
- Orf6 sgRNA [default]: symbol species_13; initial 0; GeneID 43740572
- Genomic RNA [Respiratory epithelial cell]: symbol species_14; initial 0
- Orf6 [Respiratory epithelial cell]: symbol species_15; initial 0; UniProt P0DTC6
- Orf9b sgRNA [default]: symbol species_16; initial 0
- DDX58 [Respiratory epithelial cell]: symbol species_17; initial 0; Ensembl ENSG00000107201
- N sgRNA [default]: symbol species_18; initial 0; GeneID 43740575
- IFNB1 [Nucleus]: symbol species_19; initial 0; Ensembl ENSG00000171855
- IFN antiviral
signaling [Respiratory epithelial cell]: symbol species_20; initial 0
- TRAF3 [default]: symbol species_21; initial 0; Ensembl ENSG00000131323
- TOMM70 [default]: symbol species_22; initial 0; Ensembl ENSG00000154174

Reactions
1. ida51c01e: Orf9b [Respiratory epithelial cell] (species_8) => TOMM70 [default]
   PMID 32728199
2. e87dd (catalysis): Orf6 sgRNA [default] => Orf6 [Respiratory epithelial cell]
3. idcfe5cb4d (catalysis): IFNB1 [Nucleus] => IFN antiviral
signaling [Respiratory epithelial cell]
4. id20b96f19 (biochemical reaction): Orf9b [Respiratory epithelial cell] (species_8) <=> Orf9b [Respiratory epithelial cell] (species_3)
5. id42df1d08 (biochemical reaction): IRF3 [Nucleus] => IFNB1 [Nucleus]
6. id8a30643b (catalysis): b8d63 [Respiratory epithelial cell] => DDX58 [Respiratory epithelial cell]
7. id9156df0e: N [Respiratory epithelial cell] => DDX58 [Respiratory epithelial cell]
   PMID 33801464
8. id5c0e1897 (catalysis): N sgRNA [default] => N [Respiratory epithelial cell]
9. id2a86bd25 (biochemical reaction): IRF3 [Respiratory epithelial cell] => IRF3 [Nucleus]
   complete inhibitor: Orf6 [Respiratory epithelial cell]
   PMID 32733001
10. idd4b76baf: e24ca [Respiratory epithelial cell] => IRF3 [Respiratory epithelial cell]
11. bc790 (catalysis): Orf9b sgRNA [default] => Orf9b [Respiratory epithelial cell] (species_8)
12. ide3c67acc: DDX58 [Respiratory epithelial cell] => b1bba [Respiratory epithelial cell]
13. b2301: Orf6 [Respiratory epithelial cell] => IFN antiviral
signaling [Respiratory epithelial cell]
14. id67a80b73: b1bba [Respiratory epithelial cell] => e24ca [Respiratory epithelial cell]
15. id3148b3d7 (catalysis): SARS-CoV-2 [comp_0] => Genomic RNA [Respiratory epithelial cell]
16. id5db8079b (biochemical reaction): Genomic RNA [Respiratory epithelial cell] => b8d63 [Respiratory epithelial cell]

This is WP5116 (SBML model, repository wikipathways/SARS-CoV-2-WikiPathways).



This pathway describes the antagonistic effects of the SARS-CoV-2 B.1.1.7 (Alpha) variant on innate immune activation. The pathway is based on Figure 5 from [https://www.biorxiv.org/content/10.1101/2021.06.06.446826v1.full Thorne et al.]
SARS-CoV-2 is known to antagonize innate immune activation, and the highly transmissible B.1.1.7 variant does this more effectively by increased RNA synthesis and increased protein expression of key innate immune antagonists, Orf9b, Orf6 and N: N prevents activation of RNA sensor RIG-1 (DDX58), Orf6 inhibits IRF3 nuclear translocation and subsequent type 1 interferon production and Orf9b inhibits RNA-sensing by binding to TOM70 (TOMM70). The latter interaction is regulated by phosphorylation of Orf9b on Ser53; Orf9b that is phosphorylated on Ser53 cannot bind to TOM70.
[INHIBITION:id7ab814f6] Curved connections are not supported. [INHIBITION:id9156df0e] Curved connections are not supported. [TBAR:ida51c01e] Curved connections are not supported. [STIMULATION:idd4b76baf] Invalid interaction type. [STIMULATION:id67a80b73] Invalid interaction type. [STIMULATION:ide3c67acc] Invalid interaction type. [TBAR:ida51c01e] Invalid interaction type. [TRANSCRIPTION_TRANSLATION:id5db8079b] Invalid interaction type. [TRANSCRIPTION_TRANSLATION:id42df1d08] Invalid interaction type. [BioPax:d27] No pubmed identifier defined for publication: title: Evolution of enhanced innate immune evasion by the SARS-CoV-2 B.1.1.7 UK variant [Label:f3919] Label cannot be part of reaction. Tranforming to Unknown [:a8f11] OVAL cannot be part of a complex. Skipping. [:c4c33] OVAL cannot be part of a complex. Skipping. [:e0e57] OVAL cannot be part of a complex. Skipping. [:b9891] OVAL cannot be part of a complex. Skipping. [:cc448] OVAL cannot be part of a complex. Skipping. [:f5c90] OVAL cannot be part of a complex. Skipping. [:a5deb] OVAL cannot be part of a complex. Skipping. [:aabd4] OVAL cannot be part of a complex. Skipping. [:c5345] OVAL cannot be part of a complex. Skipping. [:be942] OVAL cannot be part of a complex. Skipping. [:a7288] OVAL cannot be part of a complex. Skipping. [:f8d46] OVAL cannot be part of a complex. Skipping. [:c6430] OVAL cannot be part of a complex. Skipping. [Complex:a29aa] Empty element is invalid [BiopaxReference:d27] Publication is invalid.